DNA polymerase alpha:primase complex
Organism: Schizosaccharomyces pombe 972h-
Complex Portal accession: CPX-2092
Also called: DPOLA-DPOA2-PRI1-PRI2 complex; Alpha DNA polymerase:primase complex; heterotetrameric polymerase alpha holoenzyme; primosome; pol-prim; polymerase alpha-primase complex; pol1:pol12:pri1:pri2
Assembly: Heterotetramer

Initiates DNA replication by synthesizing short RNA primers on the leading and lagging strand templates in a minimum of five steps: template binding, NTP binding, dinucleotide formation, extension to a functional RNA primer, and primer transfer to the pol1 catalytic site for elongation into hybrid primers of about 35 nucleotides.

Gene Ontology: alpha DNA polymerase:primase complex (GO:0005658); DNA-directed 5'-3' RNA polymerase activity (GO:0003899); DNA replication initiation (GO:0006270); single-stranded DNA binding (GO:0003697)

Components:
- tetra-mu3-sulfido-tetrairon (CHEBI:49883), 1 copy
- spp1 (DNA primase small subunit, UniProt O14215), 1 copy
- spp2 (DNA primase large subunit, UniProt O74761), 1 copy
- spb70 (DNA polymerase alpha subunit B, UniProt O74946), 1 copy
- pol1 (DNA polymerase alpha catalytic subunit, UniProt P28040), 1 copy

EC: 2.7.7.7
Rhea reactions: RHEA:22508
Evidence: physical interaction evidence used in manual assertion (ECO:0000353); intact:EBI-849055
References: PMID 12806117, PMID 14766746